Regulation of action potential firing pattern enabled by auts2a Drer
Organism: Danio rerio
Type: Gene Ontology causal activity model

Activities:
1. activity of auts2a [mutant phenotype: PMID 34544758]
   is causally upstream of or within action potential initiation [mutant phenotype: PMID 34544758]

2. activity of auts2a [mutant phenotype: PMID 34544758]
   is causally upstream of or within regulation of action potential firing pattern [mutant phenotype: PMID 34544758]

Gene products: auts2a